MNXR171219: reaction in the MetaNetX namespace

Reaction: NADH + H(+) + 2 (2E,6E,10E)-geranylgeranyl diphosphate = 2 diphosphate + all-trans-lycopaoctaene + NAD(+)
Mass and charge balanced.

The same reaction in each source database:
- Rhea 58936: 2 (2E,6E,10E)-geranylgeranyl diphosphate + NADH + H(+) = all-trans-lycopaoctaene + 2 diphosphate + NAD(+)
